Relations of Homo sapiens PTPN11 in NCI Pathway Interaction Database, through Pathway Commons
These relations were computed from reaction records, so a cited paper may support only one of the underlying steps.

PTPN11 catalyses a step that follows the step catalysed by PIP5K1A [PMID 1374684, 1381348, 1652056, 2466336, 2833705, 7543144 and 158 more]; PIP5K1B [PMID 1374684, 1381348, 1652056, 2466336, 2833705, 7543144 and 161 more]; PIP5K1C [PMID 1374684, 1381348, 1652056, 2466336, 2833705, 7543144 and 161 more]; PITPNA [PMID 1652056, 7982920, 8052307, 9029085, 9307042, 9593664 and 24 more].